A KEGG ortholog group

Functional classification
* KEGG Orthology (KO) > Brite Hierarchies > Protein families: metabolism > Peptidases and inhibitors
* Peptidases and inhibitors > Metallo peptidases > Family M12: astacin/adamalysin family

The ortholog described above: a disintegrin and metalloproteinase with thrombospondin motifs 8
KEGG ortholog K08623
Symbol: ADAMTS8
EC: 3.4.24.-

Genes in model organisms
* Homo sapiens (human): ADAMTS8
* Mus musculus (house mouse): Adamts8
* Rattus norvegicus (rat): Adamts8
* Danio rerio (zebrafish): 100001991, adamts8a

References
* Jones GC and Riley GP. ADAMTS proteinases: a multi-domain, multi-functional family with roles in extracellular matrix turnover and arthritis. Arthritis Res Ther 7:160-9 (2005) doi:10.1186/ar1783
* Georgiadis KE et al. ADAM-TS8, a novel metalloprotease of the ADAM-TS family located on mouse chromosome 9 and human chromosome 11. Genomics 62:312-5 (1999) doi:10.1006/geno.1999.6014
